SCF E3 ubiquitin ligase complex, FBXO27 variant
Organism: Homo sapiens
Complex Portal accession: CPX-7966
Also called: SCF-FBXO27 complex; CRL1-FBXO27 complex; SCF-FBX27 complex
Assembly: Heterotetramer

E3 ubiquitin ligase which catalyzes the transfer of ubiquitin from an E2 enzyme to a substrate bound to a substrate receptor by promoting the formation of an isopeptide bond between the Ub carboxy-terminus and specific lysine side chains on the substrate. SCF-FBXO27 target proteins include the luminal part of the lysosome-associated membrane glycoprotein LAMP2 (P13473), following membrane permeabilization, thus acting as a sensor of lysosomal damage.

Properties: The cullin protein (CUL1) acts as an assembly factor that provides a scaffold for assembly of a RING box-domain protein (RBX1), the adaptor protein (SKP1) and a substrate receptor. CUL1 consists of an N-terminal helical region that adopts a long stalk-like structure and binds the SKP1-F box protein, and a C-terminal globular domain that binds RBX1. CUL1 binds the SKP1-F box protein complex through the N-terminal portion of its first cullin repeat interacting with both SKP1 and the F-box motif

Gene Ontology: SCF ubiquitin ligase complex (GO:0019005); SCF-dependent proteasomal ubiquitin-dependent protein catabolic process (GO:0031146); ubiquitin binding (GO:0043130); ubiquitin protein ligase activity (GO:0061630)

Components:
RBX1 (E3 ubiquitin-protein ligase RBX1, UniProt P62877), 1 copy
SKP1 (S-phase kinase-associated protein 1, UniProt P63208), 1 copy
CUL1 (Cullin-1, UniProt Q13616), 1 copy
FBXO27 (F-box only protein 27, UniProt Q8NI29), 1 copy

EC: 2.3.2.32
PDB structures: 1LDJ
Evidence: biological system reconstruction evidence based on inference from background scientific knowledge used in manual assertion (ECO:0005547)
References: PMID 31432621, PMID 34445249, PMID 15520277